Overall strategy to trace UDP-GlcNAc metabolism by LC-MS
Mass Isotopomer Analysis of Metabolically Labeled Nucleotide Sugars and N- and O-Glycans for Tracing Nucleotide Sugar Metabolisms. Kazuki Nakajima, et al. Mol Cell Proteomics. 2013 Sep;12(9):2468-2480. PMC3769324, F1

Overall strategy to trace UDP-GlcNAc metabolism by LC-MS. A, For isotopomer analysis of nucleotide sugars, cells were cultured in medium containing 5.5 mm 13C6-glucose and nucleotide sugars fractions were then extracted as described in the experimental procedures. The resulting isotopomer ratios of 13C-UDP-HexNAc (UDP-GlcNAc plus UDP-GalNAc) and 13C-CMP-NeuAc allows the measurement of the UDP-GlcNAc synthesis and use pathway, respectively. B, For isotopomer analysis of N- or O-glycans, cells were cultured in medium containing 5.5 mm glucose and 1 mm 13C2-glucosamine, and the glycan alditols were analyzed by LC-MS. The resulting isotopomers of each glycan reflect UDP-GlcNAc use in each step of glycan biosynthesis.

Possible Homo sapiens genes, matched automatically to the figure's text: FBN1
